α-linolenate biosynthesis I (plants and red algae)

Organisms with evidence: Actinidia chinensis, Arabidopsis thaliana col, Brassica napus, Cannabis sativa, Cyanidium caldarium, Glycine max, Hippophae rhamnoides, Linum usitatissimum, Perilla frutescens, Portulaca oleracea, Salvia hispanica, Vaccinium vitis-idaea
Source: MetaCyc

Identifier: PWY-5997
Synonyms: α-linolenate biosynthesis I (plants and red algae)
Pathway class: α-Linolenate Biosynthesis
Linked pathways: a [glycerolipid]-α-linolenate -> arachidonate biosynthesis I (6-desaturase, lower eukaryotes)
Expected taxonomic range: Rhodophyta; Viridiplantae
References: PMID 414660, 16718484, 4621688, 12232435, 11814526

Summary:
General Background

α-linolenate (often refferred to as simply linolenate) is a polyunsaturated fatty acid (18:3) that is an important constituent of plant membranes. It is also known as an ω-3 fatty acid, referring to the position of the first double bond from the methyl end of the fatty acid. Seed oils are the richest sources of α-linolenate, especially those of rapeseed (canola), soybeans, walnuts, flaxseed (Linseed), perilla, chia and hemp. It is also common in the lipids that are found in thylakoid membranes in the green leaves of broadleaf plants, and in cyanobacteria and alga [PMID 4621688, 414660]. α-linolenate is an essential fatty acid for animals, and is considered an essential dietary requirement for all mammals.

About This Pathway

In all plant tissues, the major glycerolipids are first synthesized using only palmityl (16:0) and oleoyl (18:1) acyl groups, the products of the plastidic saturated fatty acid synthesis (see palmitate biosynthesis II (bacteria and plants), stearate biosynthesis II (bacteria and plants) and oleate biosynthesis I (plants)). Subsequent desaturation of the fatty acids to the highly unsaturated forms typical of the membranes of plant cells is carried while they are already attached to lipids.

Most of the oleoyl-[acp] is released from the [acp]-moiety and exported from the plastid to the endoplasmic reticulum (ER), and is converted to oleoyl-CoA in the process by the plastidic long-chain acyl-CoA synthetase 9 (see oleate biosynthesis I (plants)). The oleoyl-CoA is incorporated into lipids, forming a 1,2-diacyl-sn-glycerol 3-phosphate, a diglyceride, and a phosphatidylcholine (see linoleate biosynthesis I (plants)). Further desaturation of the oleoyl groups to linoleoyl groups in the ER occurrs while incorporated into lipids. The first step, which produces a [glycerolipid]-linoleate, is catalyzed by the acyl-lipid ω-3 desaturase (endoplasmic reticulum), encoded by the FAD2 gene. The second step, which produces a [glycerolipid]-α-linolenate, is catalyzed by the FAD3-encoded acyl-lipid ω-3 desaturase (endoplasmic reticulum).

A smaller portion of the oleoyl-[acp] molecules can be incorporated into diacylglycerol and a diglyceride within the chloroplast. In this case, the desaturation to a [glycerolipid]-linoleate occurs by a plastidic desaturase, which is encoded by the FAD6 gene, and further desaturation into a [glycerolipid]-α-linolenate is catalyzed by two plastidic desaturases, encoded by the FAD7 and FAD8 genes [PMID 12232435, 11814526].

Reactions in order:
1. a [glycerolipid]-linoleate + 2 reduced ferredoxin [iron-sulfur] cluster + oxygen + 2 H+ => a [glycerolipid]-α-linolenate + 2 oxidized ferredoxin [iron-sulfur] cluster + 2 H2O (EC 1.14.19.35; RXN-9667)
   enzyme: linolenoyl-lipid 15-desaturase [Arabidopsis thaliana], encoded by FAD8 (At5g05580), FAD7 (At3g11170)
2. a [glycerolipid]-linoleate + 2 ferrocytochrome b5 + oxygen + 2 H+ => a [glycerolipid]-α-linolenate + 2 ferricytochrome b5 + 2 H2O (EC 1.14.19.25; RXN-16046)
   enzyme: linolenoyl-lipid 15-desaturase [Arabidopsis thaliana], encoded by FAD3 (At2g29980); located in endoplasmic reticulum membrane

Genes (3): FAD8, FAD7, FAD3
